HSD11B1 (Homo sapiens): relations recorded in Comparative Toxicogenomics Database
Pathway Commons computed the links between genes from records about chemicals. Many just mean that two genes share a chemical or a treatment in the cited papers.

HSD11B1 catalyses a step that follows the step catalysed by CYP11B1 [PMID 16054388, 17761898, 19900470, 22172629, 26859423].
HSD11B1 catalyses a step that precedes the step catalysed by ABCB1 [PMID 15877012, 16054388, 16751407, 22178014, 22464980, 23264615 and 1 more]; AGT [PMID 15877012, 16054388, 16751407, 22100847, 22178014, 23264615 and 2 more]; AKR1D1 [PMID 15877012, 16054388, 16751407, 21276783, 22178014, 23264615 and 2 more]; CYP11B1 [PMID 15877012, 16030167, 16054388, 16751407, 22178014, 23264615 and 1 more]; CYP3A4 [PMID 2271712, 11907490, 15025748, 15877012, 15941677, 16024008 and 5 more]; HSD11B2 [PMID 15877012, 16054388, 16751407, 17515840, 19696010, 22178014 and 3 more]; IFNB1 [PMID 15877012, 16054388, 16751407, 22178014, 23264615, 23507702 and 1 more]; IGF2 [PMID 15877012, 16054388, 16751407, 22178014, 23264615, 23507702 and 1 more]; NPPA [PMID 2434734, 2931268, 15877012, 16054388, 16751407, 22178014 and 2 more]; PAEP [PMID 15877012, 16054388, 16751407, 17649829, 22178014, 23264615 and 1 more]; POMC [PMID 1321309, 11082157, 15019247, 15877012, 16054388, 16751407 and 5 more].
HSD11B1 changes the state of ABCC4 [PMID 21453287, 22291955]; AKR1C2 [PMID 8486699, 21453287]; AR [PMID 11956172, 12676605, 15877012, 16054388, 16751407, 22178014 and 2 more]; BID [PMID 16432164, 21362627, 21453287]; CASP3 [PMID 14976352, 19054763, 21362627, 21453287, 22178905]; CASP6 [PMID 21362627, 21453287]; CASP8 [PMID 19728331, 21453287]; CASP9 [PMID 19054763, 21453287]; CSF2 [PMID 10460758, 15877012, 16054388, 16751407, 22178014, 23264615 and 1 more]; CXCL8 [PMID 15877012, 16054388, 16751407, 21146893, 21453287, 22178014 and 3 more]; EP300 [PMID 18188457, 21453287]; ESR1 [PMID 12676605, 15877012, 16054388, 16751407, 22178014, 23264615 and 1 more]; GPBAR1 [PMID 17963371, 18180267, 21453287]; HHEX [PMID 19072826, 21453287]; HNF1A [PMID 18188457, 21453287]; HNF1B [PMID 18188457, 21453287]; HSD11B2 [PMID 15877012, 16054388, 16751407, 22178014, 22273746, 23264615 and 1 more]; HSD3B1 [PMID 15877012, 16054388, 16751407, 22178014, 23264615, 25526675 and 1 more]; IFNG [PMID 15663561, 15877012, 16054388, 16751407, 22178014, 23264615 and 1 more]; IL10 [PMID 15877012, 16054388, 16751407, 22178014, 23264615, 26859423 and 1 more]; IL2 [PMID 15877012, 16054388, 16751407, 22178014, 23264615, 26859423 and 1 more]; IL5 [PMID 15663561, 15877012, 16054388, 16751407, 22178014, 23264615 and 1 more]; IL6 [PMID 15877012, 16054388, 16255036, 16751407, 21146893, 21453287 and 3 more]; KLK1 [PMID 7473517, 15877012, 16054388, 16751407, 22178014, 23264615 and 1 more]; NCOA1 [PMID 13130122, 14684751, 15307955, 16819505, 21453287].
HSD11B1 changes the state of NCOA2 [PMID 21453287, 27773686]; NCOR1 [PMID 21453287, 22291955]; NR1H4 [PMID 12519787, 12525500, 13130122, 14527955, 14684751, 15307955 and 16 more]; NR1I2 [PMID 17963371, 21291553, 21453287]; NR3C1 [PMID 11956172, 15362971, 15705660, 15761029, 15877012, 15883974 and 10 more]; PARP1 [PMID 14976352, 19728331, 21362627, 21453287]; PTK2 [PMID 14976352, 16432164, 16573382, 19728331, 21146893, 21453287 and 1 more]; SERPINB1 [PMID 15877012, 16054388, 16751407, 22178014, 23264615, 25447644 and 1 more]; SLC4A2 [PMID 18188457, 21453287]; SLC51A [PMID 21453287, 22291955]; TNF [PMID 15877012, 16054388, 16751407, 22178014, 23264615, 26859423 and 1 more]; UGT1A3 [PMID 20189675, 21453287].
HSD11B1 controls consumption of 4-(N-nitrosomethylamino)-1-(3-pyridyl)butan-1-one [PMID 28257955]; 7-oxolithocholic acid [PMID 21453287]; NADP [PMID 26859423]; cortisol [PMID 1885595, 2889032, 17761898, 26859423]; cortisone [PMID 15877012, 16054388, 16751407, 19696010, 26859423]; oxo steroid [PMID 15877012, 16054388, 16751407, 22178014, 23264615, 26859423].
HSD11B1 controls expression of NQO1 [PMID 22606287].
HSD11B1 controls production of chenodeoxycholic acid [PMID 21453287]; cortisol [PMID 15877012, 16054388, 16751407, 22178014, 23264615, 26859423]; cortisone [PMID 1885595, 2889032, 26859423]; ursodeoxycholic acid [PMID 21453287].
HSD11B1 has its expression controlled by INS [PMID 28628672]; NR3C1 [PMID 20922465].
HSD11B1 has its state changed by ABCB1 [PMID 15112361, 25526675]; ADIPOQ [PMID 19081562, 25526675]; AKR1C2 [PMID 11158055, 17170221, 25526675]; AKR1C3 [PMID 16263811, 19010312, 20036328, 25526675]; AKR1C4 [PMID 11158055, 25526675]; ALPP [PMID 1495895, 25526675]; AR [PMID 22107839, 25526675]; BMP15 [PMID 22366471, 25526675]; BMP2 [PMID 23313114, 25526675]; CGA [PMID 19501113, 20378682, 21737371, 22451503, 25526675]; CGB3 [PMID 2544411, 7589908, 7655650, 8263139, 11559018, 12207160 and 10 more]; CGB5 [PMID 2544411, 7589908, 7655650, 8263139, 11559018, 12207160 and 10 more]; CGB8 [PMID 2544411, 7589908, 7655650, 8263139, 11559018, 12207160 and 10 more]; COMT [PMID 15288375, 25526675]; CYP11B2 [PMID 12783697, 25526675]; CYP17A1 [PMID 21427057, 25526675, 34536543]; CYP19A1 [PMID 9435150, 16024248, 16030167, 16054388, 16569475, 16949385 and 5 more]; CYP1A1 [PMID 25526675, 31374317]; CYP2C19 [PMID 9714305, 25526675]; ESR1 [PMID 16061840, 25526675]; ESRRA [PMID 20351196, 25526675]; FGF8 [PMID 25526675]; FGF9 [PMID 22798350, 25526675]; FSHB [PMID 7655650, 8263139, 17028438, 18535249, 19081562, 19501113 and 13 more]; GDF9 [PMID 22366471, 25526675].
HSD11B1 has its state changed by HSD17B1 [PMID 16054388, 18855374, 25526675]; HSD17B12 [PMID 16166196, 17280614, 17641292, 25526675]; HSD17B2 [PMID 16054388, 25526675]; HSD17B3 [PMID 17071532, 17158782, 25526675]; HSD17B4 [PMID 16054388, 25526675]; HSD17B7 [PMID 16054388, 25526675]; HSD3B1 [PMID 16054388, 25526675]; IGF1 [PMID 17656051, 19081562, 21239528, 21315524, 22798350, 23152920 and 2 more]; IGF2 [PMID 24055520, 25526675]; LHB [PMID 2667955, 6430271, 7589908, 8263139, 11466222, 19394185 and 4 more]; MTNR1B [PMID 20207350, 25526675]; NAMPT [PMID 23315983, 25526675]; PRL [PMID 956353, 2943108, 8977754, 9334596, 12650681, 25526675]; SLC22A1 [PMID 24947867, 25526675]; SLCO1A2 [PMID 24947867, 25526675]; SLCO1B1 [PMID 24947867, 25526675]; SLCO1B3 [PMID 24947867, 25526675]; SLCO2A1 [PMID 24947867, 25526675]; SLCO2B1 [PMID 24947867, 25526675]; SLCO5A1 [PMID 24947867, 25526675]; SULT1E1 [PMID 25526675]; TGFB1 [PMID 18635743, 25526675]; TNF [PMID 16030167, 25526675].
HSD11B1 is affected by (+)-catechin [PMID 29935159]; 1,1,1-trichloro-2,2-bis(4-hydroxyphenyl)ethane [PMID 23333641]; 17alpha-ethynylestradiol [PMID 28257955]; 17beta-estradiol [PMID 23275455]; 18alpha-glycyrrhetinic acid [PMID 24135201]; 2,3,7,8-tetrachlorodibenzodioxine [PMID 16960034, 21215274, 21998131, 23669205]; 3,3',4,4',5-pentachlorobiphenyl [PMID 23196670, 35618242]; 3-isobutyl-1-methyl-7H-xanthine [PMID 19186324, 28628672]; 4,4'-sulfonyldiphenol [PMID 27685785, 28628672, 34186270]; 4-nonylphenol [PMID 16184081]; 6alpha-methylprednisolone [PMID 19192274]; 8-Br-cAMP [PMID 23275455]; 9-cis-retinoic acid [PMID 15982314]; Bisphenol B [PMID 33940105, 34186270]; CARBENOXOLONE [PMID 21786805, 23814014, 24135201]; Lactic Acid [PMID 30851411]; N,N-diethyl-m-toluamide [PMID 27091632]; N-Nitrosopyrrolidine [PMID 32234424]; Rosiglitazone [PMID 17148569, 17555498, 19186324]; Tenofovir [PMID 20032539]; Vitamin E [PMID 19244175]; acyl-CoA; aflatoxin B1 [PMID 20106945, 22100608, 27153756]; androstane-3,17-diol; azathioprine [PMID 19192274].
HSD11B1 is affected by benzamide [PMID 18553955, 19217779, 19564108]; benzo[a]pyrene [PMID 20106945, 23735875, 27901495, 32234424]; benzo[a]pyrene diol epoxide I [PMID 20382639]; bis(2-chloroethyl) sulfide [PMID 25102026]; bis(2-ethylhexyl) adipate [PMID 16184081]; bisphenol A [PMID 22576693, 23069880, 23090578, 26063408, 26794494, 27685785 and 8 more]; calcitriol [PMID 19918113]; chenodeoxycholic acid [PMID 10664531]; cortisol [PMID 15855228, 16054388, 19696010, 20410225, 23264615, 23275455 and 4 more]; cortisone [PMID 19918113]; crocidolite asbestos [PMID 25351596]; cyclosporin A [PMID 20106945]; dexamethasone [PMID 19186324, 19344079, 19853017, 20922465, 21798686, 22733784 and 1 more]; disulfiram; doxorubicin [PMID 29803840]; drospirenone [PMID 28257955]; fenofibrate [PMID 25572481]; fipronil [PMID 27091632]; fulvestrant [PMID 31601247]; indometacin [PMID 28628672]; isotretinoin [PMID 15982314, 20436886]; medroxyprogesterone acetate [PMID 23275455]; methotrexate [PMID 17400583, 19192274]; methoxychlor [PMID 23333641]; metyrapone [PMID 10664531].
HSD11B1 is affected by mifepristone [PMID 22606287, 23090578, 30528684]; nickel atom [PMID 24768652]; ozone [PMID 26035830]; paracetamol [PMID 29067470, 33387578]; perfluorooctane-1-sulfonic acid [PMID 22178014, 27288094]; perfluorooctanoic acid [PMID 22178014]; piroxicam [PMID 19192274]; prednisolone [PMID 19192274]; progesterone [PMID 19690047, 19696010, 20726854, 21270428, 21795739, 23275455 and 1 more]; prostaglandin E2 [PMID 17761898]; quercetin; silicon dioxide [PMID 25351596]; sodium arsenite [PMID 17350061, 29301061, 37682722]; sodium aurothiomalate [PMID 19192274]; tert-butyl hydroperoxide [PMID 29935159]; testosterone [PMID 19693291, 20410225, 28257955]; troglitazone [PMID 25572481]; valproic acid [PMID 28001369]; zidovudine [PMID 20032539]; zinc sulfate [PMID 12756304]; zoledronic acid [PMID 24714768].